Promotion, mesovarian leiomyomas
Key event 1044, AOP-Wiki

Level of organisation: Tissue
Organ: uterus
Component: object leiomyoma (D007889), action increased
Upstream events: Hypertrophy/hyperplasia, smooth muscle

Part of:
- Beta-2 adrenergic agonist activity leading to mesovarian leiomyomas in the rat and mouse (AOP 164, as adverse outcome)